A biochemical reaction

Equation
dTDP-3-O-methyl-beta-L-rhamnose + Calicheamicin alpha1(I) <=> dTDP + Calicheamicin gamma(1)I

Compounds
  dTDP (C00363, C10H16N2O11P2)
  Calicheamicin gamma(1)I (C11469, C55H74IN3O21S4)
  Calicheamicin alpha1(I) (C21341, C48H62IN3O17S4)
  dTDP-3-O-methyl-beta-L-rhamnose (C21350, C17H28N2O15P2)

Substrate-product pairs
  dTDP / dTDP-3-O-methyl-beta-L-rhamnose (RC00005)
  Calicheamicin gamma(1)I / Calicheamicin alpha1(I) (RC00171)

Pathways
  Biosynthesis of enediyne antibiotics (map01059)
  Metabolic pathways (map01100)
  Biosynthesis of secondary metabolites (map01110)

Modules
  Calicheamicin biosynthesis, calicheamicinone => calicheamicin (M00833)

The reaction described above: dTDP-3'-O-methyl-beta-L-rhamnose:calicheamicin-alpha1(I) 3'-O-methyl-beta-L-rhamnosyltransferase
KEGG reaction R11422

Enzymes
  (EC 2.4.1.-)

Orthologs
  calicheamicin 3'-O-methyl-rhamnosyltransferase (calG1, K21263)
